One subsystem of iCHOv1_DG44, a genome-scale metabolic model of Cricetulus griseus: 1 reaction.
The model file names no subsystems; reactions are grouped by the subsystem or pathway that their identifiers have in BiGG, VMH, KEGG or MetaCyc, so a group may be only a fragment of its pathway.

- 25-Hydroxyvitamin D3 + H+ + NADPH + O2 -> 24R,25-Dihydroxyvitamin D3 + H2O + NADP+ in the cytosol. RE2240 (EC 1.14.13.126), no gene assigned.

Subsystem: VITAMIN D METABOLISM